Organism: Escherichia coli (strain UTI89 / UPEC)

Member: N-acetylmuramic acid 6-phosphate etherase, gene murQ (UTI89_C2760), UniProt Q1R8U4, EC 4.2.1.126
  N-acetyl-D-muramate 6-phosphate + H2O = N-acetyl-D-glucosamine 6-phosphate + (R)-lactate [RHEA:26410]
  Function: Specifically catalyzes the cleavage of the D-lactyl ether substituent of MurNAc 6-phosphate, producing GlcNAc 6-phosphate and D-lactate. Together with AnmK, is also required for the utilization of anhydro-N-acetylmuramic acid (anhMurNAc) either imported from the medium or derived from its own cell wall murein, and thus plays a role in cell wall recycling.
  Evidence for the pathway: by sequence model

Pathway: N-acetylmuramate degradation (amino-sugar metabolism) in Escherichia coli (strain UTI89 / UPEC).
